Effect of psychotropic drug treatment on sterol metabolism
Effect of psychotropic drug treatment on sterol metabolism. Željka Korade, et al. Schizophr Res. ;187:74-81. PMC5554466, Figure 1

Cholesterol synthesis commences with 3 molecules of acetyl-CoA, which in the mevalonate pathway are converted to isopentenyl pyrophosphate (IPP). IPP gives rise to lanosterol in a series of enzymatic reactions. Two separate enzymatic pathways generate cholesterol from lanosterol. Metabolites from both pathways are interconvertible via 24-dehydrocholesterol reductase (Dhcr24). For detailed metabolic pathway information see (). Metabolites measured in the current study are shown in green, important enzymes are shown in red.

Candidate Homo sapiens genes, from OCR of the figure and alias matching: DHCR7, DHCR24, PTPN5
